Organism: Ligilactobacillus salivarius (strain UCC118) (Lactobacillus salivarius)

Member: Phosphate acyltransferase, gene plsX (LSL_0623), UniProt Q1WUA2, EC 2.3.1.274
  a fatty acyl-[ACP] + phosphate = an acyl phosphate + holo-[ACP] [RHEA:42292]
  Location: Cytoplasm
  Function: Catalyzes the reversible formation of acyl-phosphate (acyl-PO(4)) from acyl-[acyl-carrier-protein] (acyl-ACP). This enzyme utilizes acyl-ACP as fatty acyl donor, but not acyl-CoA.
  Evidence for the pathway: by sequence model
Member: Glycerol-3-phosphate acyltransferase, gene plsY (LSL_0870), UniProt Q1WTS7, EC 2.3.1.275
  an acyl phosphate + sn-glycerol 3-phosphate = a 1-acyl-sn-glycero-3-phosphate + phosphate [RHEA:34075]
  Location: Cell membrane; Multi-pass membrane protein
  Evidence for the pathway: by sequence model

Pathway: phospholipid metabolism (lipid metabolism) in Ligilactobacillus salivarius (strain UCC118) (Lactobacillus salivarius).
